MNXR196279: 4-amino-4-deoxy-alpha-L-arabinopyranosyl ditrans,octacis-undecaprenyl phosphate:KDO2-lipid IVA 4-amino-4-deoxy-beta-L-arabinopyranosyltransferase

Reaction: alpha-Kdo-(2->4)-alpha-Kdo-(2->6)-lipid IVA (E. coli) (MNXM1104740) + 4-amino-4-deoxy-alpha-L-arabinopyranosyl di-trans,octa-cis-undecaprenyl phosphate (MNXM1365325) + 4 H(+) (MNXM1) = di-trans,octa-cis-undecaprenyl phosphate (MNXM1372532) + beta-L-Ara4N-(KDO)2-lipid IVA (MNXM8338)
Mass and charge balanced.
Compounds:
- alpha-Kdo-(2->4)-alpha-Kdo-(2->6)-lipid IVA (E. coli) (MNXM1104740; chebi:60365), C84H148N2O37P2, charge -6, SMILES CCCCCCCCCCC[C@@H](O)CC(=O)N[C@H]1[C@H](OC[C@H]2O[C@H](OP(=O)([O-])[O-])[C@H](NC(=O)C[C@H](O)CCCCCCCCCCC)[C@@H](OC(=O)C[C@H](O)CCCCCCCCCCC)[C@@H]2O)O[C@H](CO[C@]2(C(=O)[O-])C[C@@H](O[C@]3(C(=O)[O-])C[C@@H](O)[C@@H](O)[C@@H]([C@H](O)CO)O3)[C@@H](O)[C@@H]([C@H](O)CO)O2)[C@@H](OP(=O)([O-])[O-])[C@@H]1OC(=O)C[C@H](O)CCCCCCCCCCC
- 4-amino-4-deoxy-alpha-L-arabinopyranosyl di-trans,octa-cis-undecaprenyl phosphate (MNXM1365325; chebi:60463), C60H100NO7P, charge 0, SMILES CC(C)=CCC/C(C)=C/CC/C(C)=C/CC/C(C)=C\CC/C(C)=C\CC/C(C)=C\CC/C(C)=C\CC/C(C)=C\CC/C(C)=C\CC/C(C)=C\CC/C(C)=C\COP(=O)([O-])O[C@@H]1OC[C@H]([NH3+])[C@H](O)[C@H]1O
- H(+) (MNXM1; mnx:PROTON), H, charge 1, SMILES [H+]
- di-trans,octa-cis-undecaprenyl phosphate (MNXM1372532; chebi:60392), C55H89O4P, charge -2, SMILES CC(C)=CCC/C(C)=C/CC/C(C)=C/CC/C(C)=C\CC/C(C)=C\CC/C(C)=C\CC/C(C)=C\CC/C(C)=C\CC/C(C)=C\CC/C(C)=C\CC/C(C)=C\COP(=O)([O-])[O-]
- beta-L-Ara4N-(KDO)2-lipid IVA (MNXM8338; chebi:61755), C89H163N3O40P2, charge 0, SMILES CCCCCCCCCCC[C@@H](O)CC(=O)N[C@H]1[C@H](OC[C@H]2O[C@H](OP(=O)(O)O)[C@H](NC(=O)C[C@H](O)CCCCCCCCCCC)[C@@H](OC(=O)C[C@H](O)CCCCCCCCCCC)[C@@H]2O)O[C@H](CO[C@]2(C(=O)O)C[C@@H](O[C@]3(C(=O)O)C[C@@H](O)[C@@H](O)[C@@H]([C@H](O)CO)O3)[C@@H](O)[C@@H]([C@H](O)CO)O2)[C@@H](OP(=O)(O)O[C@H]2OC[C@H](N)[C@H](O)[C@H]2O)[C@@H]1OC(=O)C[C@H](O)CCCCCCCCCCC
EC numbers: 2.4.2.43 (lipid IVA 4-amino-4-deoxy-L-arabinosyltransferase)

The same reaction in each source database:
- MetaCyc RXN-12367: 4-amino-4-deoxy-alpha-L-arabinopyranosyl ditrans,octacis-undecaprenyl phosphate + alpha-Kdo-(2->4)-alpha-Kdo-(2->6)-lipid IVA (E. coli) => 4'-alpha-L-Ara4N-alpha-Kdo-(2->4)-alpha-KDO-(2->6)-lipid IVA + di-trans,octa-cis-undecaprenyl phosphate
- ModelSEED rxn16616 (4-amino-4-deoxy-alpha-L-arabinopyranosyl ditrans,octacis-undecaprenyl phosphate:KDO2-lipid IVA 4-amino-4-deoxy-beta-L-arabinopyranosyltransferase; 4-amino-4-deoxy-L-arabinose lipid A transferase; 4-amino-4-deoxy-alpha-L-2-aminoarabinopyranosyl ditrans,octacis-undecaprenyl phosphate:lipid IVA L-2-aminoarabinopyranosyltransferase; R09774; lipid IVA 4-amino-4-deoxy-L-arabinosyltransferase; polymyxin resistance protein PmrK, arnT (gene name); undecaprenyl phosphate-alpha-L-Ara4N transferase): kdo2-lipid iva + Undecaprenyl phosphate alpha-L-Ara4N = di-trans,poly-cis-Undecaprenyl phosphate + alpha-Kdo-(2->4)-alpha-Kdo-(2->6)-[4-P-L-Ara4N]-lipid IVA
- ModelSEED rxn22827 (undecaprenyl phosphate-alpha-L-Ara4N transferase; 4-amino-4-deoxy-L-arabinose lipid A transferase; 4-amino-4-deoxy-alpha-L-2-aminoarabinopyranosyl ditrans,octacis-undecaprenyl phosphate:lipid IVA L-2-aminoarabinopyranosyltransferase; 4-amino-4-deoxy-alpha-L-arabinopyranosyl ditrans,octacis-undecaprenyl phosphate:KDO2-lipid IVA 4-amino-4-deoxy-beta-L-arabinopyranosyltransferase; RXN-12367.p; lipid IVA 4-amino-4-deoxy-L-arabinosyltransferase; polymyxin resistance protein PmrK, arnT (gene name)): kdo2-lipid iva + Undecaprenyl phosphate alpha-L-Ara4N = di-trans,poly-cis-Undecaprenyl phosphate + alpha-Kdo-(2->4)-alpha-Kdo-(2->6)-[4-P-L-Ara4N]-lipid IVA
